Left side:
- uridine(34) in tRNA: GENERIC:11727; reactive part UMP residue (CHEBI:65315, position 34)
- AH2 [hydrogen donor]: CHEBI:17499; formula H2R, charge 0; SMILES [H]*[H]
- O2 [dioxygen]: CHEBI:15379; formula O2, charge 0; SMILES O=O
Right side:
- 5-hydroxyuridine(34) in tRNA: GENERIC:13381; reactive part 5-(hydroxy)uridine 5'-phosphate residue (CHEBI:136877, position 34)
- A [hydrogen acceptor]: CHEBI:13193; formula R, charge 0; SMILES *
- H2O [water]: CHEBI:15377; formula H2O, charge 0; SMILES O
Reaction SMILES (left to right): *O[C@H]1[C@@H](O)[C@H](N2C=CC(=O)NC2=O)O[C@@H]1COP(*)(=O)[O-].[H]*[H].O=O>>*O[C@H]1[C@@H](O)[C@H](N2C=C(O)C(=O)NC2=O)O[C@@H]1COP(*)(=O)[O-].*.[H]O[H]
Status: preliminary, chemically balanced.

Enzymes curated in Swiss-Prot (370 proteins, 370 organisms):
- Escherichia coli (strain K12): trhO, tRNA uridine(34) hydroxylase (P24188; experimental; PMID:31253794)
- Acaryochloris marina (strain MBIC 11017): trhO, tRNA uridine(34) hydroxylase (B0C1U8; by sequence model)
- Acholeplasma laidlawii (strain PG-8A): trhO, tRNA uridine(34) hydroxylase (A9NHA2; by sequence model)
- Acinetobacter baumannii (strain AYE): trhO, tRNA uridine(34) hydroxylase (B0VEG5; by sequence model)
- Acinetobacter baumannii (strain SDF): trhO, tRNA uridine(34) hydroxylase (B0VSK0; by sequence model)
- Acinetobacter baylyi (strain ATCC 33305 / BD413 / ADP1): trhO, tRNA uridine(34) hydroxylase (Q6F8I3; by sequence model)
- Agrobacterium fabrum (strain C58 / ATCC 33970) (Agrobacterium tumefaciens (strain C58)): trhO, tRNA uridine(34) hydroxylase (Q8U7F8; by sequence model)
- Albidiferax ferrireducens (strain ATCC BAA-621 / DSM 15236 / T118) (Rhodoferax ferrireducens): trhO, tRNA uridine(34) hydroxylase (Q21X17; by sequence model)
- Aliivibrio salmonicida (strain LFI1238) (Vibrio salmonicida (strain LFI1238)): trhO, tRNA uridine(34) hydroxylase (B6EQJ5; by sequence model)
- Anaplasma marginale (strain Florida): trhO, tRNA uridine(34) hydroxylase (B9KHZ8; by sequence model)
- Anaplasma marginale (strain St. Maries): trhO, tRNA uridine(34) hydroxylase (Q5PBC6; by sequence model)
- Anaplasma phagocytophilum (strain HZ): trhO, tRNA uridine(34) hydroxylase (Q2GJC1; by sequence model)
- Arthrobacter sp. (strain FB24): trhO, tRNA uridine(34) hydroxylase (A0K0C0; by sequence model)
- Aster yellows witches'-broom phytoplasma (strain AYWB): trhO, tRNA uridine(34) hydroxylase (Q2NIJ6; by sequence model)
- Bacillus anthracis: trhO, tRNA uridine(34) hydroxylase (Q81S00; by sequence model)
- Bacillus anthracis (strain A0248): trhO, tRNA uridine(34) hydroxylase (C3P778; by sequence model)
- Bacillus anthracis (strain CDC 684 / NRRL 3495): trhO, tRNA uridine(34) hydroxylase (C3L6L9; by sequence model)
- Bacillus cereus (strain 03BB102): trhO, tRNA uridine(34) hydroxylase (C1EQF9; by sequence model)
- Bacillus cereus (strain AH187): trhO, tRNA uridine(34) hydroxylase (B7HMP7; by sequence model)
- Bacillus cereus (strain AH820): trhO, tRNA uridine(34) hydroxylase (B7JJJ3; by sequence model)
- Bacillus cereus (strain ATCC 10987 / NRS 248): trhO, tRNA uridine(34) hydroxylase (Q73A25; by sequence model)
- Bacillus cereus (strain ATCC 14579 / DSM 31 / CCUG 7414 / JCM 2152 / NBRC 15305 / NCIMB 9373 / NCTC 2599 / NRRL B-3711): trhO, tRNA uridine(34) hydroxylase (Q81F03; by sequence model)
- Bacillus cereus (strain B4264): trhO, tRNA uridine(34) hydroxylase (B7HIR1; by sequence model)
- Bacillus cereus (strain G9842): trhO, tRNA uridine(34) hydroxylase (B7IS63; by sequence model)
- Bacillus cereus (strain Q1): trhO, tRNA uridine(34) hydroxylase (B9IX93; by sequence model)
- Bacillus cereus (strain ZK / E33L): trhO, tRNA uridine(34) hydroxylase (Q63CS8; by sequence model)
- Bacillus cytotoxicus (strain DSM 22905 / CIP 110041 / 391-98 / NVH 391-98): trhO, tRNA uridine(34) hydroxylase (A7GNS3; by sequence model)
- Bacillus licheniformis (strain ATCC 14580 / DSM 13 / JCM 2505 / CCUG 7422 / NBRC 12200 / NCIMB 9375 / NCTC 10341 / NRRL NRS-1264 / Gibson 46): trhO, tRNA uridine(34) hydroxylase (Q65EW5; by sequence model)
- Bacillus mycoides (strain KBAB4) (Bacillus weihenstephanensis): trhO, tRNA uridine(34) hydroxylase (A9VQI6; by sequence model)
- Bacillus pumilus (strain SAFR-032): trhO, tRNA uridine(34) hydroxylase (A8F9I7; by sequence model)
- Bacillus subtilis (strain 168): trhO, tRNA uridine(34) hydroxylase (O31457; by sequence model)
- Bacillus thuringiensis (strain Al Hakam): trhO, tRNA uridine(34) hydroxylase (A0RCP2; by sequence model)
- Bacillus thuringiensis subsp. konkukian (strain 97-27): trhO, tRNA uridine(34) hydroxylase (Q6HK75; by sequence model)
- Bacillus velezensis (strain DSM 23117 / BGSC 10A6 / LMG 26770 / FZB42) (Bacillus amyloliquefaciens subsp. plantarum): trhO, tRNA uridine(34) hydroxylase (A7Z0Z7; by sequence model)
- Bartonella bacilliformis (strain ATCC 35685 / KC583 / Herrer 020/F12,63): trhO, tRNA uridine(34) hydroxylase (A1UTQ0; by sequence model)
- Bartonella henselae (strain ATCC 49882 / DSM 28221 / CCUG 30454 / Houston 1) (Rochalimaea henselae): trhO, tRNA uridine(34) hydroxylase (Q6G5N5; by sequence model)
- Bartonella quintana (strain Toulouse) (Rochalimaea quintana): trhO, tRNA uridine(34) hydroxylase (Q6FZ00; by sequence model)
- Baumannia cicadellinicola subsp. Homalodisca coagulata: trhO, tRNA uridine(34) hydroxylase (Q1LT19; by sequence model)
- Bdellovibrio bacteriovorus (strain ATCC 15356 / DSM 50701 / NCIMB 9529 / HD100): trhO, tRNA uridine(34) hydroxylase (Q6ML86; by sequence model)
- Bordetella avium (strain 197N): trhO, tRNA uridine(34) hydroxylase (Q2KYS7; by sequence model)
- Bordetella bronchiseptica (strain ATCC BAA-588 / NCTC 13252 / RB50) (Alcaligenes bronchisepticus): trhO, tRNA uridine(34) hydroxylase (Q7WP46; by sequence model)
- Bordetella parapertussis (strain 12822 / ATCC BAA-587 / NCTC 13253): trhO, tRNA uridine(34) hydroxylase (Q7W1D9; by sequence model)
- Bordetella pertussis (strain Tohama I / ATCC BAA-589 / NCTC 13251): trhO, tRNA uridine(34) hydroxylase (Q7W0F8; by sequence model)
- Bordetella petrii (strain ATCC BAA-461 / DSM 12804 / CCUG 43448 / CIP 107267 / Se-1111R): trhO, tRNA uridine(34) hydroxylase (A9I7T3; by sequence model)
- Bradyrhizobium diazoefficiens (strain JCM 10833 / BCRC 13528 / IAM 13628 / NBRC 14792 / USDA 110): trhO, tRNA uridine(34) hydroxylase (Q89SJ7; by sequence model)
- Brucella abortus (strain 2308): trhO, tRNA uridine(34) hydroxylase (Q2YIN9; by sequence model)
- Brucella abortus (strain S19): trhO, tRNA uridine(34) hydroxylase (B2SCQ3; by sequence model)
- Brucella abortus biovar 1 (strain 9-941): trhO, tRNA uridine(34) hydroxylase (Q579Z7; by sequence model)
- Brucella anthropi (strain ATCC 49188 / DSM 6882 / CCUG 24695 / JCM 21032 / LMG 3331 / NBRC 15819 / NCTC 12168 / Alc 37) (Ochrobactrum anthropi): trhO, tRNA uridine(34) hydroxylase (A6X6V1; by sequence model)
- Brucella canis (strain ATCC 23365 / NCTC 10854 / RM-666): trhO, tRNA uridine(34) hydroxylase (A9MDK1; by sequence model)
- Brucella melitensis biotype 1 (strain ATCC 23456 / CCUG 17765 / NCTC 10094 / 16M): trhO, tRNA uridine(34) hydroxylase (Q8YE11; by sequence model)
- Brucella melitensis biotype 2 (strain ATCC 23457): trhO, tRNA uridine(34) hydroxylase (C0RK37; by sequence model)
- Brucella ovis (strain ATCC 25840 / 63/290 / NCTC 10512): trhO, tRNA uridine(34) hydroxylase (A5VTK6; by sequence model)
- Brucella suis (strain ATCC 23445 / NCTC 10510): trhO, tRNA uridine(34) hydroxylase (A9WXF1; by sequence model)
- Brucella suis biovar 1 (strain 1330): trhO, tRNA uridine(34) hydroxylase (Q8FXJ1; by sequence model)
- Buchnera aphidicola subsp. Acyrthosiphon pisum (strain 5A): trhO, tRNA uridine(34) hydroxylase (B8D9F0; by sequence model)
- Buchnera aphidicola subsp. Acyrthosiphon pisum (strain APS) (Acyrthosiphon pisum symbiotic bacterium): trhO, tRNA uridine(34) hydroxylase (P57446; by sequence model)
- Buchnera aphidicola subsp. Acyrthosiphon pisum (strain Tuc7): trhO, tRNA uridine(34) hydroxylase (B8D7Q2; by sequence model)
- Buchnera aphidicola subsp. Baizongia pistaciae (strain Bp): trhO, tRNA uridine(34) hydroxylase (Q89AG4; by sequence model)
- Buchnera aphidicola subsp. Schizaphis graminum (strain Sg): trhO, tRNA uridine(34) hydroxylase (Q8K9I2; by sequence model)
- Burkholderia ambifaria (strain ATCC BAA-244 / DSM 16087 / CCUG 44356 / LMG 19182 / AMMD) (Burkholderia cepacia (strain AMMD)): trhO, tRNA uridine(34) hydroxylase (Q0BD64; by sequence model)
- Burkholderia ambifaria (strain MC40-6): trhO, tRNA uridine(34) hydroxylase (B1YU72; by sequence model)
- Burkholderia cenocepacia (strain ATCC BAA-245 / DSM 16553 / LMG 16656 / NCTC 13227 / J2315 / CF5610) (Burkholderia cepacia (strain J2315)): trhO, tRNA uridine(34) hydroxylase (B4E6D6; by sequence model)
- Burkholderia cenocepacia (strain HI2424): trhO, tRNA uridine(34) hydroxylase (A0K988; by sequence model)
- Burkholderia lata (strain ATCC 17760 / DSM 23089 / LMG 22485 / NCIMB 9086 / R18194 / 383): trhO, tRNA uridine(34) hydroxylase (Q39E66; by sequence model)
- Burkholderia mallei (strain ATCC 23344): trhO, tRNA uridine(34) hydroxylase (Q62IG1; by sequence model)
- Burkholderia mallei (strain NCTC 10229): trhO, tRNA uridine(34) hydroxylase (A2S4E7; by sequence model)
- Burkholderia mallei (strain NCTC 10247): trhO, tRNA uridine(34) hydroxylase (A3MI14; by sequence model)
- Burkholderia mallei (strain SAVP1): trhO, tRNA uridine(34) hydroxylase (A1V2D0; by sequence model)
- Burkholderia orbicola (strain MC0-3): trhO, tRNA uridine(34) hydroxylase (B1JW61; by sequence model)
- Burkholderia pseudomallei (strain 1106a): trhO, tRNA uridine(34) hydroxylase (A3NT12; by sequence model)
- Burkholderia pseudomallei (strain 1710b): trhO, tRNA uridine(34) hydroxylase (Q3JUI8; by sequence model)
- Burkholderia pseudomallei (strain 668): trhO, tRNA uridine(34) hydroxylase (A3N7C4; by sequence model)
- Burkholderia pseudomallei (strain K96243): trhO, tRNA uridine(34) hydroxylase (Q63VX9; by sequence model)
- Burkholderia thailandensis (strain ATCC 700388 / DSM 13276 / CCUG 48851 / CIP 106301 / E264): trhO, tRNA uridine(34) hydroxylase (Q2SZW2; by sequence model)
- Burkholderia vietnamiensis (strain G4 / LMG 22486) (Burkholderia cepacia (strain R1808)): trhO, tRNA uridine(34) hydroxylase (A4JGJ9; by sequence model)
- Caulobacter vibrioides (strain ATCC 19089 / CIP 103742 / CB 15) (Caulobacter crescentus): trhO, tRNA uridine(34) hydroxylase (Q9A9C8; by sequence model)
- Caulobacter vibrioides (strain NA1000 / CB15N) (Caulobacter crescentus): trhO, tRNA uridine(34) hydroxylase (B8H3F9; by sequence model)
- Chlamydia abortus (strain DSM 27085 / S26/3) (Chlamydophila abortus): trhO, tRNA uridine(34) hydroxylase (Q5L7A0; by sequence model)
- Chlamydia caviae (strain ATCC VR-813 / DSM 19441 / 03DC25 / GPIC) (Chlamydophila caviae): trhO, tRNA uridine(34) hydroxylase (Q824X8; by sequence model)
- Chlamydia felis (strain Fe/C-56) (Chlamydophila felis): trhO, tRNA uridine(34) hydroxylase (Q252M0; by sequence model)
- Chlamydia muridarum (strain MoPn / Nigg): trhO, tRNA uridine(34) hydroxylase (Q9PJB6; by sequence model)
- Chlamydia pneumoniae (Chlamydophila pneumoniae): trhO, tRNA uridine(34) hydroxylase (Q9Z7H1; by sequence model)
- Chlamydia trachomatis serovar A (strain ATCC VR-571B / DSM 19440 / HAR-13): trhO, tRNA uridine(34) hydroxylase (Q3KL68; by sequence model)
- Chlamydia trachomatis serovar D (strain ATCC VR-885 / DSM 19411 / UW-3/Cx): trhO, tRNA uridine(34) hydroxylase (O84632; by sequence model)
- Chlamydia trachomatis serovar L2 (strain ATCC VR-902B / DSM 19102 / 434/Bu): trhO, tRNA uridine(34) hydroxylase (B0B8K2; by sequence model)
- Chlamydia trachomatis serovar L2b (strain UCH-1/proctitis): trhO, tRNA uridine(34) hydroxylase (B0BA81; by sequence model)
- Citrobacter koseri (strain ATCC BAA-895 / CDC 4225-83 / SGSC4696): trhO, tRNA uridine(34) hydroxylase (A8AI24; by sequence model)
- Colwellia psychrerythraea (strain 34H / ATCC BAA-681) (Vibrio psychroerythus): trhO, tRNA uridine(34) hydroxylase (Q47UT5; by sequence model)
- Corynebacterium aurimucosum (strain ATCC 700975 / DSM 44827 / CIP 107346 / CN-1) (Corynebacterium nigricans): trhO, tRNA uridine(34) hydroxylase (C3PKD8; by sequence model)
- Corynebacterium diphtheriae (strain ATCC 700971 / NCTC 13129 / Biotype gravis): trhO, tRNA uridine(34) hydroxylase (Q6NEH3; by sequence model)
- Corynebacterium efficiens (strain DSM 44549 / YS-314 / AJ 12310 / JCM 11189 / NBRC 100395): trhO, tRNA uridine(34) hydroxylase (Q8FLN8; by sequence model)
- Corynebacterium glutamicum (strain ATCC 13032 / DSM 20300 / JCM 1318 / BCRC 11384 / CCUG 27702 / LMG 3730 / NBRC 12168 / NCIMB 10025 / NRRL B-2784 / 534): trhO, tRNA uridine(34) hydroxylase (Q8NLF0; by sequence model)
- Corynebacterium glutamicum (strain R): trhO, tRNA uridine(34) hydroxylase (A4QI35; by sequence model)
- Corynebacterium jeikeium (strain K411): trhO, tRNA uridine(34) hydroxylase (Q4JXR5; by sequence model)
- Corynebacterium kroppenstedtii (strain DSM 44385 / JCM 11950 / CIP 105744 / CCUG 35717): trhO, tRNA uridine(34) hydroxylase (C4LG97; by sequence model)
- Corynebacterium urealyticum (strain ATCC 43042 / DSM 7109): trhO, tRNA uridine(34) hydroxylase (B1VHR9; by sequence model)
- Cronobacter sakazakii (strain ATCC BAA-894) (Enterobacter sakazakii): trhO, tRNA uridine(34) hydroxylase (A7ME70; by sequence model)
- Cupriavidus metallidurans (strain ATCC 43123 / DSM 2839 / NBRC 102507 / CH34) (Ralstonia metallidurans): trhO, tRNA uridine(34) hydroxylase (Q1LQD7; by sequence model)
- Cupriavidus necator (strain ATCC 17699 / DSM 428 / KCTC 22496 / NCIMB 10442 / H16 / Stanier 337) (Ralstonia eutropha): trhO, tRNA uridine(34) hydroxylase (Q0KD76; by sequence model)
- Cupriavidus pinatubonensis (strain JMP 134 / LMG 1197) (Cupriavidus necator (strain JMP 134)): trhO, tRNA uridine(34) hydroxylase (Q46Y87; by sequence model)
- Cupriavidus taiwanensis (strain DSM 17343 / BCRC 17206 / CCUG 44338 / CIP 107171 / LMG 19424 / R1) (Ralstonia taiwanensis (strain LMG 19424)): trhO, tRNA uridine(34) hydroxylase (B3R3A1; by sequence model)
- Cytophaga hutchinsonii (strain ATCC 33406 / DSM 1761 / CIP 103989 / NBRC 15051 / NCIMB 9469 / D465): trhO, tRNA uridine(34) hydroxylase (Q11RM1; by sequence model)
- Deinococcus radiodurans (strain ATCC 13939 / DSM 20539 / JCM 16871 / CCUG 27074 / LMG 4051 / NBRC 15346 / NCIMB 9279 / VKM B-1422 / R1): trhO, tRNA uridine(34) hydroxylase (Q9RVC9; by sequence model)
- Delftia acidovorans (strain DSM 14801 / SPH-1): trhO, tRNA uridine(34) hydroxylase (A9C0A8; by sequence model)
- Ectopseudomonas mendocina (strain ymp) (Pseudomonas mendocina): trhO, tRNA uridine(34) hydroxylase (A4XSZ1; by sequence model)
- Ehrlichia canis (strain Jake): trhO, tRNA uridine(34) hydroxylase (Q3YSP9; by sequence model)
- Ehrlichia chaffeensis (strain ATCC CRL-10679 / Arkansas): trhO, tRNA uridine(34) hydroxylase (Q2GFU2; by sequence model)
- Ehrlichia ruminantium (strain Gardel): trhO, tRNA uridine(34) hydroxylase (Q5FFG3; by sequence model)
- Ehrlichia ruminantium (strain Welgevonden): trhO, tRNA uridine(34) hydroxylase (Q5HBX1; by sequence model)
- Ehrlichia sennetsu (strain ATCC VR-367 / Miyayama) (Neorickettsia sennetsu): trhO, tRNA uridine(34) hydroxylase (Q2GEE8; by sequence model)
- Enterobacter sp. (strain 638): trhO, tRNA uridine(34) hydroxylase (A4W968; by sequence model)
- Enterococcus faecalis (strain ATCC 700802 / V583): trhO, tRNA uridine(34) hydroxylase (Q837T2; by sequence model)
- Erwinia tasmaniensis (strain DSM 17950 / CFBP 7177 / CIP 109463 / NCPPB 4357 / Et1/99): trhO, tRNA uridine(34) hydroxylase (B2VDJ9; by sequence model)
- Escherichia coli (strain 55989 / EAEC): trhO, tRNA uridine(34) hydroxylase (B7LFG6; by sequence model)
- Escherichia coli (strain ATCC 8739 / DSM 1576 / NBRC 3972 / NCIMB 8545 / WDCM 00012 / Crooks): trhO, tRNA uridine(34) hydroxylase (B1IV47; by sequence model)
- Escherichia coli (strain K12 / DH10B): trhO, tRNA uridine(34) hydroxylase (B1X9G8; by sequence model)
- Escherichia coli (strain K12 / MC4100 / BW2952): trhO, tRNA uridine(34) hydroxylase (C4ZRZ5; by sequence model)
- Escherichia coli (strain SE11): trhO, tRNA uridine(34) hydroxylase (B6I9D2; by sequence model)
- Escherichia coli (strain SMS-3-5 / SECEC): trhO, tRNA uridine(34) hydroxylase (B1LIV6; by sequence model)
- Escherichia coli O127:H6 (strain E2348/69 / EPEC): trhO, tRNA uridine(34) hydroxylase (B7UP69; by sequence model)
- Escherichia coli O139:H28 (strain E24377A / ETEC): trhO, tRNA uridine(34) hydroxylase (A7ZKF9; by sequence model)
- Escherichia coli O157:H7: trhO, tRNA uridine(34) hydroxylase (Q8X8P2; by sequence model)
- Escherichia coli O157:H7 (strain EC4115 / EHEC): trhO, tRNA uridine(34) hydroxylase (B5YVS5; by sequence model)
- Escherichia coli O17:K52:H18 (strain UMN026 / ExPEC): trhO, tRNA uridine(34) hydroxylase (B7NAT1; by sequence model)
- Escherichia coli O1:K1 / APEC: trhO, tRNA uridine(34) hydroxylase (A1A9V1; by sequence model)
- Escherichia coli O45:K1 (strain S88 / ExPEC): trhO, tRNA uridine(34) hydroxylase (B7MIJ6; by sequence model)
- Escherichia coli O6:H1 (strain CFT073 / ATCC 700928 / UPEC): trhO, tRNA uridine(34) hydroxylase (Q8FIR7; by sequence model)
- Escherichia coli O6:K15:H31 (strain 536 / UPEC): trhO, tRNA uridine(34) hydroxylase (Q0TJ18; by sequence model)
- Escherichia coli O7:K1 (strain IAI39 / ExPEC): trhO, tRNA uridine(34) hydroxylase (B7NL80; by sequence model)
- Escherichia coli O8 (strain IAI1): trhO, tRNA uridine(34) hydroxylase (B7M930; by sequence model)
- Escherichia coli O81 (strain ED1a): trhO, tRNA uridine(34) hydroxylase (B7MTI7; by sequence model)
- Escherichia coli O9:H4 (strain HS): trhO, tRNA uridine(34) hydroxylase (A7ZZ13; by sequence model)
- Escherichia fergusonii (strain ATCC 35469 / DSM 13698 / CCUG 18766 / IAM 14443 / JCM 21226 / LMG 7866 / NBRC 102419 / NCTC 12128 / CDC 0568-73): trhO, tRNA uridine(34) hydroxylase (B7LT80; by sequence model)
- Francisella philomiragia subsp. philomiragia (strain ATCC 25017 / CCUG 19701 / FSC 153 / O#319-036): trhO, tRNA uridine(34) hydroxylase (B0U150; by sequence model)
- Francisella tularensis subsp. holarctica (strain FTNF002-00 / FTA): trhO, tRNA uridine(34) hydroxylase (A7NCF1; by sequence model)
- Francisella tularensis subsp. holarctica (strain LVS): trhO, tRNA uridine(34) hydroxylase (Q2A397; by sequence model)
- Francisella tularensis subsp. holarctica (strain OSU18): trhO, tRNA uridine(34) hydroxylase (Q0BLS0; by sequence model)
- Francisella tularensis subsp. mediasiatica (strain FSC147): trhO, tRNA uridine(34) hydroxylase (B2SH90; by sequence model)
- Francisella tularensis subsp. novicida (strain ATCC 15482 / CCUG 33449 / U112): trhO, tRNA uridine(34) hydroxylase (A0Q614; by sequence model)
- Francisella tularensis subsp. tularensis (strain FSC 198): trhO, tRNA uridine(34) hydroxylase (Q14HD0; by sequence model)
- Francisella tularensis subsp. tularensis (strain SCHU S4 / Schu 4): trhO, tRNA uridine(34) hydroxylase (Q5NFX8; by sequence model)
- Francisella tularensis subsp. tularensis (strain WY96-3418): trhO, tRNA uridine(34) hydroxylase (A4IYZ0; by sequence model)
- Gluconobacter oxydans (strain 621H) (Gluconobacter suboxydans): trhO, tRNA uridine(34) hydroxylase (Q5FSH9; by sequence model)
- Hahella chejuensis (strain KCTC 2396): trhO, tRNA uridine(34) hydroxylase (Q2SPJ7; by sequence model)
- Hamiltonella defensa subsp. Acyrthosiphon pisum (strain 5AT): trhO, tRNA uridine(34) hydroxylase (C4K8L9; by sequence model)
- Idiomarina loihiensis (strain ATCC BAA-735 / DSM 15497 / L2-TR): trhO, tRNA uridine(34) hydroxylase (Q5QYN9; by sequence model)
- Jannaschia sp. (strain CCS1): trhO, tRNA uridine(34) hydroxylase (Q28WI9; by sequence model)
- Klebsiella variicola (strain 342) (Klebsiella pneumoniae): trhO, tRNA uridine(34) hydroxylase (B5XXK0; by sequence model)
- Kocuria rhizophila (strain ATCC 9341 / DSM 348 / NBRC 103217 / DC2201): trhO, tRNA uridine(34) hydroxylase (B2GKC1; by sequence model)
- Lactococcus lactis subsp. cremoris (strain MG1363): trhO, tRNA uridine(34) hydroxylase (A2RKR4; by sequence model)
- Lactococcus lactis subsp. cremoris (strain SK11): trhO, tRNA uridine(34) hydroxylase (Q02YX4; by sequence model)
- Lactococcus lactis subsp. lactis (strain IL1403) (Streptococcus lactis): trhO, tRNA uridine(34) hydroxylase (Q9CG88; by sequence model)
- Legionella pneumophila (strain Corby): trhO, tRNA uridine(34) hydroxylase (A5II09; by sequence model)
- Legionella pneumophila (strain Lens): trhO, tRNA uridine(34) hydroxylase (Q5WSX6; by sequence model)
- Legionella pneumophila (strain Paris): trhO, tRNA uridine(34) hydroxylase (Q5X149; by sequence model)
- Legionella pneumophila subsp. pneumophila (strain Philadelphia 1 / ATCC 33152 / DSM 7513): trhO, tRNA uridine(34) hydroxylase (Q5ZRP2; by sequence model)
- Leptospira borgpetersenii serovar Hardjo-bovis (strain JB197): trhO, tRNA uridine(34) hydroxylase (Q04QD0; by sequence model)
- Leptospira borgpetersenii serovar Hardjo-bovis (strain L550): trhO, tRNA uridine(34) hydroxylase (Q054K1; by sequence model)
- Leptospira interrogans serogroup Icterohaemorrhagiae serovar Lai (strain 56601): trhO, tRNA uridine(34) hydroxylase (Q8CXS1; by sequence model)
- Leptospira interrogans serogroup Icterohaemorrhagiae serovar copenhageni (strain Fiocruz L1-130): trhO, tRNA uridine(34) hydroxylase (Q72TP1; by sequence model)
- Listeria innocua serovar 6a (strain ATCC BAA-680 / CLIP 11262): trhO, tRNA uridine(34) hydroxylase (Q92BX1; by sequence model)
- Listeria monocytogenes serotype 4a (strain HCC23): trhO, tRNA uridine(34) hydroxylase (B8DFU3; by sequence model)
- Listeria monocytogenes serotype 4b (strain CLIP80459): trhO, tRNA uridine(34) hydroxylase (C1L2U0; by sequence model)
- Listeria monocytogenes serotype 4b (strain F2365): trhO, tRNA uridine(34) hydroxylase (Q71ZT6; by sequence model)
- Listeria monocytogenes serovar 1/2a (strain ATCC BAA-679 / EGD-e): trhO, tRNA uridine(34) hydroxylase (Q8Y7A4; by sequence model)
- Listeria welshimeri serovar 6b (strain ATCC 35897 / DSM 20650 / CCUG 15529 / CIP 8149 / NCTC 11857 / SLCC 5334 / V8): trhO, tRNA uridine(34) hydroxylase (A0AII6; by sequence model)
- Maricaulis maris (strain MCS10) (Caulobacter maris): trhO, tRNA uridine(34) hydroxylase (Q0AP18; by sequence model)
- Marinomonas sp. (strain MWYL1): trhO, tRNA uridine(34) hydroxylase (A6VYC5; by sequence model)
- Mesorhizobium japonicum (strain LMG 29417 / CECT 9101 / MAFF 303099) (Mesorhizobium loti (strain MAFF 303099)): trhO, tRNA uridine(34) hydroxylase (Q98H78; by sequence model)
- Methylobacillus flagellatus (strain ATCC 51484 / DSM 6875 / VKM B-1610 / KT): trhO, tRNA uridine(34) hydroxylase (Q1GYV1; by sequence model)
- Nitrobacter hamburgensis (strain DSM 10229 / NCIMB 13809 / X14): trhO, tRNA uridine(34) hydroxylase (Q1QPC1; by sequence model)
- Nitrobacter winogradskyi (strain ATCC 25391 / DSM 10237 / CIP 104748 / NCIMB 11846 / Nb-255): trhO, tRNA uridine(34) hydroxylase (Q3SN93; by sequence model)
- Nostoc punctiforme (strain ATCC 29133 / PCC 73102): trhO, tRNA uridine(34) hydroxylase (B2IVX7; by sequence model)
- Nostoc sp. (strain PCC 7120 / SAG 25.82 / UTEX 2576): trhO, tRNA uridine(34) hydroxylase (Q8YZS3; by sequence model)
- Oceanobacillus iheyensis (strain DSM 14371 / CIP 107618 / JCM 11309 / KCTC 3954 / HTE831): trhO, tRNA uridine(34) hydroxylase (Q8ESP9; by sequence model)
- Onion yellows phytoplasma (strain OY-M): trhO, tRNA uridine(34) hydroxylase (Q6YRD0; by sequence model)
- Paraburkholderia phytofirmans (strain DSM 17436 / LMG 22146 / PsJN) (Burkholderia phytofirmans): trhO, tRNA uridine(34) hydroxylase (B2T256; by sequence model)

These participants make up RHEA:64224: uridine(34) in tRNA + AH2 + O2 = 5-hydroxyuridine(34) in tRNA + A + H2O
Comment: It has been shown that O2 is the donor for the hydroxylation, but the fate of the second oxygen atom of O2 is currently unknown. (part 1 of 2)
